Subunit: CTSD
Organism: Homo sapiens

Complexes listed under this subunit:
- CTSD x4 [PDB; PDB:1lyb, PDB:1lyw, PDB:4obz, PDB:1lya, PDB:6qbg, PDB:4oc6, PDB:6qbh, PDB:6qcb]